Reaction: Dolichol phosphate, human liver homolog + 10 (mannosyl),(phosphoethanolaminyl)-mannosyl-glucosylaminyl-acylphosphatidylinositol (B) = Dolichyl phosphate D-mannose, human liver homolog + 10 Phosphoethanolaminyl-mannosyl-glucosylaminyl-acylphosphatidylinositol (H5)
Not balanced or not checked.
Compounds:
- Dolichol phosphate, human liver homolog (MNXM145597; biggM:dolp__L)
- (mannosyl),(phosphoethanolaminyl)-mannosyl-glucosylaminyl-acylphosphatidylinositol (B) (MNXM6017; biggM:memgacpail_hs)
- Dolichyl phosphate D-mannose, human liver homolog (MNXM145684; biggM:dolmanp__L)
- Phosphoethanolaminyl-mannosyl-glucosylaminyl-acylphosphatidylinositol (H5) (MNXM9023; biggM:emgacpail_hs)

The same reaction in each source database:
- BiGG: H+ + 0.1 Dolichol phosphate, human liver homolog + (mannosyl),(phosphoethanolaminyl)-mannosyl-glucosylaminyl-acylphosphatidylinositol (B) = 0.1 Dolichyl phosphate D-mannose, human liver homolog + Phosphoethanolaminyl-mannosyl-glucosylaminyl-acylphosphatidylinositol (H5)

Names: H5 mannosyltransferase, endoplasmic reticulum

Source identifiers: BiGG H5MTer_L
MetaNetX MNXR143155
